Selenocysteinyl-tRNA(Sec) biosynthesis in Campylobacter jejuni (strain RM1221)

Class: Aminoacyl-tRNA biosynthesis

Sub-pathway: L-seryl-tRNA(Sec) from L-serine and tRNA(Sec)
Step 1 of 1: Serine--tRNA ligase, gene serS (CJE0438), UniProt Q5HW78, EC 6.1.1.11
  tRNA(Ser) + L-serine + ATP = L-seryl-tRNA(Ser) + AMP + diphosphate + H(+) [RHEA:12292]
  tRNA(Sec) + L-serine + ATP = L-seryl-tRNA(Sec) + AMP + diphosphate + H(+) [RHEA:42580]
  Location: Cytoplasm
  Function: Catalyzes the attachment of serine to tRNA(Ser). Is also able to aminoacylate tRNA(Sec) with serine, to form the misacylated tRNA L-seryl-tRNA(Sec), which will be further converted into selenocysteinyl-tRNA(Sec).
  Evidence for the pathway: by sequence model

Sub-pathway: selenocysteinyl-tRNA(Sec) from L-seryl-tRNA(Sec) (bacterial route)
Step 1 of 1: L-seryl-tRNA(Sec) selenium transferase, gene selA (CJE1569), UniProt Q5HT33, EC 2.9.1.1
  L-seryl-tRNA(Sec) + selenophosphate + H(+) = L-selenocysteinyl-tRNA(Sec) + phosphate [RHEA:22728]
  Cofactors: pyridoxal 5'-phosphate
  Location: Cytoplasm
  Function: Converts seryl-tRNA(Sec) to selenocysteinyl-tRNA(Sec) required for selenoprotein biosynthesis.
  Evidence for the pathway: by sequence model
